PP2A as a tumour suppressor in signaling pathways
PP2A: The Wolf in Sheep’s Clothing?. Maeve Kiely, et al. Cancers (Basel). 2015 Jun;7(2):648-669. PMC4491676, F2

PP2A as a tumour suppressor in signaling pathways. The PP2A holoenzyme containing B55γ, negatively regulates the MAP kinase pathway through inhibition of c-SRC [,,]. PP2A holoenzymes containing B56β and B56γ directly dephosphorylate ERK to negatively regulate the MAP kinase pathway []. PP2A negatively regulates Akt activity through dephosphorylation of Akt at Thr 308 to regulate cell survival []. As well as functioning as a phosphatase, PP2A also controls cell migration by acting as a regulator of growth factor and adhesion receptor assembly through its interaction with RACK1 during cell migration [].
